Target: SERPINE1
Organism: Homo sapiens
Identifier: P05121
Protein name: Plasminogen activator inhibitor 1

Regulation collected from pathway and interaction resources:
- VTN (Vitronectin) inhibits SERPINE1 [HINT, HPRD, Lit-BM-17, SPIKE, Wang; PMID 11113116, 12808446, 11796824, 8830783, 9065424, 16713569]
- PLAT (Tissue-type plasminogen activator) activates SERPINE1 [HINT, HPRD, SPIKE, Wang; PMID 2110366, 26324706, 3090045, 8607113, 16713569]
- ARNT+HIF1A complex activates SERPINE1 [SPIKE; PMID 11877282, 14517667]
- ELANE (Neutrophil elastase) activates SERPINE1 [HPRD, SPIKE, Wang; PMID 7521069, 16713569]
- E2F1 (Transcription factor E2F1) activates (majority of sources) or inhibits SERPINE1 [SPIKE, Wang; PMID 18319725]
- KLK2 (Kallikrein-2) inhibits SERPINE1 [HPRD, HPRD-phos, Wang; PMID 10209959]
- MMP3 (Stromelysin-1) activates SERPINE1 [HPRD, Wang; PMID 10967118]
- NFIA (Nuclear factor 1 A-type) acts on SERPINE1 [SPIKE; PMID 1549130]
- TP53 (Cellular tumor antigen p53) activates SERPINE1 [SPIKE, Wang; PMID 18431400]
- Signalling regulators without a cited paper, each inhibits SERPINE1: ADIPOQ, E2F2, E2F3, ESR2, FOXG1, MAX, NPPC, NR3C1, PER2, SMAD3, SMAD4, TFDP1 [Wang]
- Signalling regulators without a cited paper, each activates SERPINE1: AGTR1, SLC33A1 [KEGG]; ARNT, CRP, CTLA4, CXCL12, EPAS1, FGF2, FOXC2, GFPT1, HIF1A, IL6, OSM, TFE3, TG, TGFB1, THBS1, TMSB4X, TNF, TP73, USF1, VEGFA [Wang]; PROC [SPIKE, Wang]
- HIF1A (Hypoxia-inducible factor 1-alpha) induces transcription of SERPINE1 [ARACNe-GTEx, DoRothEA-A, ExTRI, HTRIdb, KEGG, NTNU.Curated, PAZAR, RegNetwork, TFactS, TFe, TRED, TRRUST, DoRothEA confidence A; PMID 10590062, 11313255, 11877282, 12393531, 14567996, 14708599, 14978738, 15968405, 16778202, 17197388, 17384280, 17570486, 17721610, 18381294, 19132225, 19490965, 19828020, 20136501, 20216986, 20351105, 21132271, 8672239, 9427542]
- SMAD3 (SMAD family member 3) induces transcription of SERPINE1 [DoRothEA-A, ExTRI, HTRI, HTRIdb, KEGG, NTNU.Curated, ReMap, RegNetwork, TFactS, TRED, TRRUST, DoRothEA confidence A; PMID 10092624, 10557285, 11387330, 11590145, 12551947, 15198928, 15561701, 15840021, 16169848, 17761371, 18333754, 19132220, 19563779, 19586629, 19643931, 19887897, 20093492, 23063463, 24330518, 9380693, 9606191, 9765209, 9792626]
- FOSB+JUN complex induces transcription of SERPINE1 [ExTRI, NTNU.Curated; PMID 10591684, 11223948, 11440364, 12390531, 12905745, 14592829, 15069077, 16105028, 17890327, 19088796, 19288028, 19887897, 20351105, 21969564, 22926518, 8342330, 8917435]
- FOSB+JUNB complex induces transcription of SERPINE1 [ExTRI, NTNU.Curated; PMID 10591684, 11223948, 11440364, 12390531, 12905745, 14592829, 15069077, 16105028, 17890327, 19088796, 19288028, 19887897, 20351105, 21969564, 22926518, 8342330, 8917435]
- FOSB+JUND complex induces transcription of SERPINE1 [ExTRI, NTNU.Curated; PMID 10591684, 11223948, 11440364, 12390531, 12905745, 14592829, 15069077, 16105028, 17890327, 19088796, 19288028, 19887897, 20351105, 21969564, 22926518, 8342330, 8917435]
- FOSL1+JUN complex induces transcription of SERPINE1 [ExTRI, NTNU.Curated; PMID 10591684, 11223948, 11440364, 12390531, 12905745, 14592829, 15069077, 16105028, 17890327, 19088796, 19288028, 19887897, 20351105, 21969564, 22926518, 8342330, 8917435]
- FOSL1+JUNB complex induces transcription of SERPINE1 [ExTRI, NTNU.Curated; PMID 10591684, 11223948, 11440364, 12390531, 12905745, 14592829, 15069077, 16105028, 17890327, 19088796, 19288028, 19887897, 20351105, 21969564, 22926518, 8342330, 8917435]
- FOSL1+JUND complex induces transcription of SERPINE1 [ExTRI, NTNU.Curated; PMID 10591684, 11223948, 11440364, 12390531, 12905745, 14592829, 15069077, 16105028, 17890327, 19088796, 19288028, 19887897, 20351105, 21969564, 22926518, 8342330, 8917435]
- FOSL2+JUN complex induces transcription of SERPINE1 [ExTRI, NTNU.Curated; PMID 10591684, 11223948, 11440364, 12390531, 12905745, 14592829, 15069077, 16105028, 17890327, 19088796, 19288028, 19887897, 20351105, 21969564, 22926518, 8342330, 8917435]
- FOSL2+JUNB complex induces transcription of SERPINE1 [ExTRI, NTNU.Curated; PMID 10591684, 11223948, 11440364, 12390531, 12905745, 14592829, 15069077, 16105028, 17890327, 19088796, 19288028, 19887897, 20351105, 21969564, 22926518, 8342330, 8917435]
- FOSL2+JUND complex induces transcription of SERPINE1 [ExTRI, NTNU.Curated; PMID 10591684, 11223948, 11440364, 12390531, 12905745, 14592829, 15069077, 16105028, 17890327, 19088796, 19288028, 19887897, 20351105, 21969564, 22926518, 8342330, 8917435]
- FOS+JUN complex induces transcription of SERPINE1 [ExTRI, NTNU.Curated; PMID 10591684, 11223948, 11440364, 12390531, 12905745, 14592829, 15069077, 16105028, 17890327, 19088796, 19288028, 19887897, 20351105, 21969564, 22926518, 8342330, 8917435]
- FOS+JUNB complex induces transcription of SERPINE1 [ExTRI, NTNU.Curated; PMID 10591684, 11223948, 11440364, 12390531, 12905745, 14592829, 15069077, 16105028, 17890327, 19088796, 19288028, 19887897, 20351105, 21969564, 22926518, 8342330, 8917435]
- FOS+JUND complex induces transcription of SERPINE1 [ExTRI, NTNU.Curated; PMID 10591684, 11223948, 11440364, 12390531, 12905745, 14592829, 15069077, 16105028, 17890327, 19088796, 19288028, 19887897, 20351105, 21969564, 22926518, 8342330, 8917435]
- JUN complex induces transcription of SERPINE1 [ExTRI, NTNU.Curated; PMID 10591684, 11223948, 11440364, 12390531, 12905745, 14592829, 15069077, 16105028, 17890327, 19088796, 19288028, 19887897, 20351105, 21969564, 22926518, 8342330, 8917435]
- JUN (Transcription factor Jun) induces transcription of SERPINE1 [ENCODE-proximal, ExTRI, KEGG, NTNU.Curated, ReMap, RegNetwork, TRED, DoRothEA confidence A; PMID 10591684, 11223948, 11440364, 12390531, 12905745, 14592829, 15069077, 16105028, 17890327, 19088796, 19288028, 19887897, 20351105, 21969564, 22926518, 8342330, 8917435]
- JUNB complex induces transcription of SERPINE1 [ExTRI, NTNU.Curated; PMID 10591684, 11223948, 11440364, 12390531, 12905745, 14592829, 15069077, 16105028, 17890327, 19088796, 19288028, 19887897, 20351105, 21969564, 22926518, 8342330, 8917435]
- JUNB+JUND complex induces transcription of SERPINE1 [ExTRI, NTNU.Curated; PMID 10591684, 11223948, 11440364, 12390531, 12905745, 14592829, 15069077, 16105028, 17890327, 19088796, 19288028, 19887897, 20351105, 21969564, 22926518, 8342330, 8917435]
- JUND complex induces transcription of SERPINE1 [ExTRI, NTNU.Curated; PMID 10591684, 11223948, 11440364, 12390531, 12905745, 14592829, 15069077, 16105028, 17890327, 19088796, 19288028, 19887897, 20351105, 21969564, 22926518, 8342330, 8917435]
- JUN+JUNB complex induces transcription of SERPINE1 [ExTRI, NTNU.Curated; PMID 10591684, 11223948, 11440364, 12390531, 12905745, 14592829, 15069077, 16105028, 17890327, 19088796, 19288028, 19887897, 20351105, 21969564, 22926518, 8342330, 8917435]
- JUN+JUND complex induces transcription of SERPINE1 [ExTRI, NTNU.Curated; PMID 10591684, 11223948, 11440364, 12390531, 12905745, 14592829, 15069077, 16105028, 17890327, 19088796, 19288028, 19887897, 20351105, 21969564, 22926518, 8342330, 8917435]
- SP1 (Transcription factor Sp1) induces transcription of SERPINE1 [DoRothEA-A, ExTRI, HTRI, HTRIdb, RegNetwork, TFactS, TRED, TRRD, TRRUST, DoRothEA confidence A; PMID 10880342, 11251188, 11423472, 12105191, 15039136, 15178441, 1634545, 17890327, 23235480, 8342330, 9525928]
- PPARG (Peroxisome proliferator-activated receptor gamma) represses transcription of SERPINE1 [ExTRI, GEREDB, NTNU.Curated, ReMap, RegNetwork, TRED, TRRUST, DoRothEA confidence A; PMID 10073956, 10329404, 11230363, 14581151, 15990085, 16843437, 17906687, 17995524, 18278065]
- USF1 (Upstream stimulatory factor 1) induces transcription of SERPINE1 [ExTRI, ReMap, RegNetwork, TRED, TRRUST, DoRothEA confidence A; PMID 12235287, 14765999, 15372465, 16330554, 16457817, 16622840, 16902162, 18234320, 19132220]
- CLOCK (Circadian locomoter output cycles protein kaput) induces transcription of SERPINE1 [ExTRI, GEREDB, NTNU.Curated; PMID 11018023, 11795300, 12055078, 12738229, 15950223, 19168071, 20400680, 20969520]
- SMAD4 (SMAD family member 4) induces transcription of SERPINE1 [ExTRI, GEREDB, KEGG, NTNU.Curated, RegNetwork, TRED, TRRUST, DoRothEA confidence A; PMID 10092624, 10636910, 12551947, 19752858, 9606191, 9765209, 9792626]
- BMAL2 (Basic helix-loop-helix ARNT-like protein 2) induces transcription of SERPINE1 [ARACNe-GTEx, ExTRI, GEREDB, TRRUST, DoRothEA confidence A; PMID 11018023, 11795300, 12055078, 12738229, 19168071, 22198637]
- EPAS1 (Endothelial PAS domain-containing protein 1) induces transcription of SERPINE1 [ARACNe-GTEx, DoRothEA-A, ExTRI, GEREDB, HTRI, HTRIdb, PAZAR, ReMap, RegNetwork, TRED, TRRUST, DoRothEA confidence A; PMID 15039136, 16778202, 17570486, 17804822, 20039838, 20061373]
- NFKB1 complex induces transcription of SERPINE1 [ExTRI, NTNU.Curated, TRRUST; PMID 10839991, 11757833, 12675842, 15631825, 16279946, 19132225]
- NFKB1+NFKB2 complex induces transcription of SERPINE1 [ExTRI, NTNU.Curated, TRRUST; PMID 10839991, 11757833, 12675842, 15631825, 16279946, 19132225]
- NFKB1+REL complex induces transcription of SERPINE1 [ExTRI, NTNU.Curated, TRRUST; PMID 10839991, 11757833, 12675842, 15631825, 16279946, 19132225]
- NFKB1+RELA complex induces transcription of SERPINE1 [ExTRI, NTNU.Curated, TRRUST; PMID 10839991, 11757833, 12675842, 15631825, 16279946, 19132225]
- NFKB1+RELB complex induces transcription of SERPINE1 [ExTRI, NTNU.Curated, TRRUST; PMID 10839991, 11757833, 12675842, 15631825, 16279946, 19132225]
- NFKB2 complex induces transcription of SERPINE1 [ExTRI, NTNU.Curated, TRRUST; PMID 10839991, 11757833, 12675842, 15631825, 16279946, 19132225]
- NFKB2+REL complex induces transcription of SERPINE1 [ExTRI, NTNU.Curated, TRRUST; PMID 10839991, 11757833, 12675842, 15631825, 16279946, 19132225]
- NFKB2+RELA complex induces transcription of SERPINE1 [ExTRI, NTNU.Curated, TRRUST; PMID 10839991, 11757833, 12675842, 15631825, 16279946, 19132225]
- NFKB2+RELB complex induces transcription of SERPINE1 [ExTRI, NTNU.Curated, TRRUST; PMID 10839991, 11757833, 12675842, 15631825, 16279946, 19132225]
- REL complex induces transcription of SERPINE1 [ExTRI, NTNU.Curated, TRRUST; PMID 10839991, 11757833, 12675842, 15631825, 16279946, 19132225]
- RELA complex induces transcription of SERPINE1 [ExTRI, NTNU.Curated, TRRUST; PMID 10839991, 11757833, 12675842, 15631825, 16279946, 19132225]
- RELA+RELB complex induces transcription of SERPINE1 [ExTRI, NTNU.Curated, TRRUST; PMID 10839991, 11757833, 12675842, 15631825, 16279946, 19132225]
- RELB complex induces transcription of SERPINE1 [ExTRI, NTNU.Curated, TRRUST; PMID 10839991, 11757833, 12675842, 15631825, 16279946, 19132225]
- REL+RELA complex induces transcription of SERPINE1 [ExTRI, NTNU.Curated, TRRUST; PMID 10839991, 11757833, 12675842, 15631825, 16279946, 19132225]
- REL+RELB complex induces transcription of SERPINE1 [ExTRI, NTNU.Curated, TRRUST; PMID 10839991, 11757833, 12675842, 15631825, 16279946, 19132225]
- TP53 (Cellular tumor antigen p53) induces transcription of SERPINE1 [DoRothEA-reviews, ExTRI, HOCOMOCO, JASPAR, KEGG, NTNU.Curated, PAZAR, ReMap, DoRothEA confidence A; PMID 11470783, 20947822, 23063463, 23665346, 7479001, 18431400]
- PPARA (Peroxisome proliferator-activated receptor alpha) induces transcription of SERPINE1 [ExTRI, GEREDB, NTNU.Curated, RegNetwork, TRED, TRRUST, DoRothEA confidence A; PMID 12667383, 15631825, 20400680, 20969520, 9869165]
- SMAD2 (SMAD family member 2) induces transcription of SERPINE1 [ExTRI, NTNU.Curated, PAZAR, TFactS; PMID 11879191, 15198928, 19132220, 23063463, 18923419]
- USF2 (Upstream stimulatory factor 2) represses transcription of SERPINE1 [ExTRI, GEREDB, NTNU.Curated, RegNetwork, TRED, DoRothEA confidence D; PMID 11313255, 16330554, 16622840, 19132220, 20626032]
- E2F1 (Transcription factor E2F1) represses transcription of SERPINE1 [ExTRI, NTNU.Curated, PAZAR, RegNetwork, TFactS, TRED, TRRUST, DoRothEA confidence A; PMID 10688648, 11402043, 11559366, 17230448]
- RELA (Transcription factor p65) activates (majority of sources) or inhibits SERPINE1 [ExTRI, KEGG, NTNU.Curated, ReMap, TRRUST, DoRothEA confidence A; PMID 10839991, 11757833, 12675842, 15631825]
- CREB1 (Cyclic AMP-responsive element-binding protein 1) induces transcription of SERPINE1 [ExTRI, HTRI, HTRIdb, NTNU.Curated, DoRothEA confidence D; PMID 17721610, 18471910, 20136501]
- EGR1 (Early growth response protein 1) induces transcription of SERPINE1 [ExTRI, GOA, NTNU.Curated, PAZAR, RegNetwork, TRED, DoRothEA confidence A; PMID 10783396, 17967787, 20018936]
- FOS (Protein c-Fos) induces transcription of SERPINE1 [ENCODE-proximal, ExTRI, NTNU.Curated, PAZAR, DoRothEA confidence D; PMID 11223948, 12390531, 8917435]
- FOXO1 (Forkhead box protein O1) represses transcription of SERPINE1 [ExTRI, GEREDB, NTNU.Curated; PMID 11919188, 17384280, 19563779]
- HLTF (DNA-dependent ATPase/E3 ubiquitin-protein ligase HLTF) regulates transcription of SERPINE1 [PAZAR; PMID 11877282, 8672239, 9427542]
- HSF1 (Heat shock factor protein 1) induces transcription of SERPINE1 [ExTRI, TRRUST, DoRothEA confidence D; PMID 17259369, 18597060, 19401454]
- NFKB1 (Nuclear factor NF-kappa-B p105 subunit) activates (majority of sources) or inhibits SERPINE1 [KEGG, TRRUST, DoRothEA confidence A; PMID 11757833, 12675842, 15631825]
- NR0B2 (Nuclear receptor subfamily 0 group B member 2) represses transcription of SERPINE1 [ExTRI, GEREDB, NTNU.Curated; PMID 17074765, 19643931, 19887897]
- NR3C1 (Glucocorticoid receptor) represses transcription of SERPINE1 [ENCODE-proximal, ExTRI, GEREDB, NTNU.Curated; PMID 10518526, 12902338, 16423881]
- TBP (TATA-box-binding protein) regulates transcription of SERPINE1 [JASPAR, PAZAR, DoRothEA confidence C; PMID 11877282, 8672239, 9427542]
- TFE3 (Transcription factor E3) induces transcription of SERPINE1 [ExTRI, NTNU.Curated; PMID 10636910, 12551947, 9765209]
- ARNT (Aryl hydrocarbon receptor nuclear translocator) induces transcription of SERPINE1 [ExTRI, NTNU.Curated, PAZAR; PMID 12111005, 11877282]
- ETS1 (Protein C-ets-1) induces transcription of SERPINE1 [ARACNe-GTEx, ExTRI, NTNU.Curated, ReMap, RegNetwork, TRED, DoRothEA confidence B; PMID 11590145, 23708702]
- KLF5 (Krueppel-like factor 5) induces transcription of SERPINE1 [ExTRI, GEREDB, NTNU.Curated; PMID 10865841, 16102021]
- MECOM (Histone-lysine N-methyltransferase MECOM) represses transcription of SERPINE1 [GEREDB, NTNU.Curated; PMID 17409414, 23517670]
- MITF (Microphthalmia-associated transcription factor) induces transcription of SERPINE1 [ExTRI, GEREDB, NTNU.Curated, PAZAR, TFactS, DoRothEA confidence D; PMID 15961275, 19067971]
- MYC (Myc proto-oncogene protein) induces transcription of SERPINE1 [ARACNe-GTEx, ENCODE-proximal, HTRI, HTRIdb, DoRothEA confidence D; PMID 12695333, 18414489]
- NCOA1 (Nuclear receptor coactivator 1) induces transcription of SERPINE1 [ExTRI, GEREDB, NTNU.Curated; PMID 15688032, 16423881]
- SMAD7 (SMAD family member 7) represses transcription of SERPINE1 [ExTRI, NTNU.Curated; PMID 17438144, 18762808]
- SRF (Serum response factor) represses transcription of SERPINE1 [ExTRI, NTNU.Curated, SIGNOR, TRRUST, DoRothEA confidence D; PMID 15514113, 16314510]
- AHR (Aryl hydrocarbon receptor) induces transcription of SERPINE1 [ExTRI, NTNU.Curated; PMID 12111005]
- ATF3 (Cyclic AMP-dependent transcription factor ATF-3) induces transcription of SERPINE1 [ExTRI, NTNU.Curated, ReMap, DoRothEA confidence D; PMID 17952119]
- BMAL1+CLOCK complex induces transcription of SERPINE1 [SIGNOR; PMID 22198637]
- BMAL2+CLOCK complex induces transcription of SERPINE1 [SIGNOR; PMID 22198637]
- CEBPA (CCAAT/enhancer-binding protein alpha) induces transcription of SERPINE1 [ExTRI, NTNU.Curated, PAZAR, DoRothEA confidence D; PMID 17197388]
- ELK1 (ETS domain-containing protein Elk-1) induces transcription of SERPINE1 [ExTRI, NTNU.Curated; PMID 20727996]
- ELK3 (ETS domain-containing protein Elk-3) represses transcription of SERPINE1 [ExTRI, NTNU.Curated; PMID 23708702]
- ESR1 (Estrogen receptor) induces transcription of SERPINE1 [ExTRI, PAZAR, RegNetwork, TRED, TRRUST, DoRothEA confidence A; PMID 15217907]
- ESR2 (Estrogen receptor beta) represses transcription of SERPINE1 [ExTRI, RegNetwork, TRED, TRRUST, DoRothEA confidence A; PMID 15217907]
- FOXC2 (Forkhead box protein C2) induces transcription of SERPINE1 [ExTRI, NTNU.Curated; PMID 16456100]
- FOXD1 (Forkhead box protein D1) induces transcription of SERPINE1 [ExTRI, NTNU.Curated; PMID 15716278]
- FOXO3 (Forkhead box protein O3) induces transcription of SERPINE1 [ExTRI, GEREDB, NTNU.Curated; PMID 19608644]
- FOXO4 (Forkhead box protein O4) induces transcription of SERPINE1 [ExTRI, GEREDB, NTNU.Curated; PMID 20136501]
- GATA6 (Transcription factor GATA-6) induces transcription of SERPINE1 [ExTRI, NTNU.Curated; PMID 23583651]
- JUNB (Transcription factor JunB) induces transcription of SERPINE1 [ExTRI, NTNU.Curated; PMID 20351105]
- JUND (Transcription factor JunD) induces transcription of SERPINE1 [ExTRI, NTNU.Curated, ReMap, DoRothEA confidence D; PMID 20351105]
- KLF10 (Krueppel-like factor 10) induces transcription of SERPINE1 [TRRUST, DoRothEA confidence D; PMID 12173049]
- KLF17 (Krueppel-like factor 17) represses transcription of SERPINE1 [ExTRI, NTNU.Curated; PMID 25111898]
- KLF4 (Krueppel-like factor 4) represses transcription of SERPINE1 [ExTRI, GEREDB, NTNU.Curated; PMID 16169848]
- LRRFIP1 (Leucine-rich repeat flightless-interacting protein 1) represses transcription of SERPINE1 [ExTRI, NTNU.Curated; PMID 9813058]
- MAX (Protein max) represses transcription of SERPINE1 [ExTRI, NTNU.Curated; PMID 12551947]
- NCOA2 (Nuclear receptor coactivator 2) induces transcription of SERPINE1 [ExTRI, GEREDB, NTNU.Curated; PMID 16423881]
- NR1D1 (Nuclear receptor subfamily 1 group D member 1) represses transcription of SERPINE1 [ExTRI, NTNU.Curated; PMID 16968709]
- NR4A1 (Nuclear receptor subfamily 4immunitygroup A member 1) induces transcription of SERPINE1 [ExTRI, HOCOMOCO, NTNU.Curated, TRRUST, DoRothEA confidence C; PMID 12506026]
- OLIG1 (Oligodendrocyte transcription factor 1) induces transcription of SERPINE1 [GEREDB, PAZAR, TFactS; PMID 18923419]
- PARP1 (Poly [ADP-ribose] polymerase 1) induces transcription of SERPINE1 [TRRUST; PMID 22159350]
- PER2 (Period circadian protein homolog 2) represses transcription of SERPINE1 [NTNU.Curated; PMID 20969520]
- RXRA (Retinoic acid receptor RXR-alpha) induces transcription of SERPINE1 [ENCODE-proximal, ExTRI, GEREDB, NTNU.Curated, ReMap, DoRothEA confidence D; PMID 20969520]
- SKIL (Ski-like protein) represses transcription of SERPINE1 [ExTRI, NTNU.Curated; PMID 16966324]
- SMAD6 (SMAD family member 6) induces transcription of SERPINE1 [ExTRI, NTNU.Curated; PMID 15716278]
- SNAI1 (Zinc finger protein SNAI1) induces transcription of SERPINE1 [GEREDB, SIGNOR; PMID 19055748]
- SREBF1 (Sterol regulatory element-binding protein 1) represses transcription of SERPINE1 [ExTRI, GEREDB, NTNU.Curated; PMID 16902162]
- STAT2 (Signal transducer and activator of transcription 2) induces transcription of SERPINE1 [ExTRI, NTNU.Curated; PMID 9427542]
- TFAP2A (Transcription factor AP-2-alpha) induces transcription of SERPINE1 [DoRothEA-A, HTRI, HTRIdb, RegNetwork, TRED, DoRothEA confidence A; PMID 8342330]
- TFEB (Transcription factor EB) induces transcription of SERPINE1 [ExTRI, NTNU.Curated; PMID 12551947]
- TGIF1 (Homeobox protein TGIF1) represses transcription of SERPINE1 [TRRUST, DoRothEA confidence D; PMID 19524896]
- YY1 (Transcriptional repressor protein YY1) represses transcription of SERPINE1 [ExTRI, NTNU.Curated; PMID 12808092]
- ZEB1 (Zinc finger E-box-binding homeobox 1) represses transcription of SERPINE1 [NTNU.Curated; PMID 23340304]
- hsa-miR-145 targets the mRNA of SERPINE1 [miRTarBase; PMID 22108519, 33512745, 34249676]
- hsa-miR-143 targets the mRNA of SERPINE1 [miRTarBase; PMID 22108519, 26817521]
- hsa-miR-30c targets the mRNA of SERPINE1 [miRTarBase; PMID 21175428, 27819307]
- hsa-miR-10a-5p targets the mRNA of SERPINE1 [miRTarBase; PMID 25554417]
- hsa-miR-148a targets the mRNA of SERPINE1 [miRTarBase; PMID 21703006]
- hsa-miR-181c targets the mRNA of SERPINE1 [miRTarBase; PMID 33680908]
- hsa-miR-301;hsa-miR-301a targets the mRNA of SERPINE1 [miRTarBase; PMID 21175428]
- hsa-miR-30b-5p targets the mRNA of SERPINE1 [miRTarBase; PMID 25170877]
- hsa-miR-30d-5p targets the mRNA of SERPINE1 [miRTarBase; PMID 38393683]
- hsa-miR-30e-3p targets the mRNA of SERPINE1 [miRTarBase; PMID 35409173]
- hsa-miR-99a targets the mRNA of SERPINE1 [miRTarBase; PMID 37531026]
- Small molecules without a cited paper, each acts on SERPINE1: 41867, 449171, 5743 [CancerDrugsDB]
- Cleavage at Arg379 by KLK2 [HPRD; PMID 10209959]
- Binding partners, no direction known: APELA [KEGG]; F2 [HPRD, SPIKE; PMID 10543954, 16713569]; IGFBP5 [HPRD, SPIKE; PMID 9202242, 16713569]; ORM1 [HINT, HPRD, Lit-BM-17, SPIKE; PMID 11418606, 16272158, 16713569]; SERPINE1 [HINT, HPRD; PMID 10368279, 10731421, 10913251, 18725454, 21697084, 23155046, 24297881, 30733557, 33540702, 7552714]; SGTA [HuRI, IntAct; PMID 25416956, 32296183]; SGTB [HuRI, IntAct; PMID 25416956, 32296183]; UBQLN4 [HPRD, SPIKE; PMID 16713569]

Intercellular roles and location: ecm regulator, extracellular, intracellular, secreted
SIGNOR pathways: COVID-19 Causal Network; Fibrosis; SARS-CoV FIBROSIS
NetPath pathways: Prolactin; TNF-related weak inducer of apoptosis (TWEAK)